Pathway: coenzyme A biosynthesis
Organism: Bartonella bacilliformis (strain ATCC 35685 / KC583 / Herrer 020/F12,63)

Class: Cofactor biosynthesis

Sub-pathway: CoA from (R)-pantothenate
Step 1 of 5: Pantothenate kinase, gene coaA (BARBAKC583_1263), UniProt A1UU59, EC 2.7.1.33
  (R)-pantothenate + ATP = (R)-4'-phosphopantothenate + ADP + H(+) [RHEA:16373]
  Location: Cytoplasm
  Evidence for the pathway: by sequence model
Step 4 of 5: Phosphopantetheine adenylyltransferase, gene coaD (BARBAKC583_0738), UniProt Q8RT67, EC 2.7.7.3
  (R)-4'-phosphopantetheine + ATP + H(+) = 3'-dephospho-CoA + diphosphate [RHEA:19801]
  Cofactors: Mg(2+)
  Location: Cytoplasm
  Evidence for the pathway: by sequence model
